Pathway figure: Medical Treatment Can Unintentionally Alter the Regulatory T-Cell Compartment in Patients with Widespread Pathophysiologic Conditions
Paper: Medical Treatment Can Unintentionally Alter the Regulatory T-Cell Compartment in Patients with Widespread Pathophysiologic Conditions. Sabrina N. Copsel, et al. Am J Pathol. 2020 Oct;190(10):2000-2012. PMC7527858, F2

Caption: Metabolic reprogramming of T cells, leading to greater regulatory versus effector phenotype: schematic model for metformin and statin involvement. Regulation of the mammalian target of rapamycin (mTOR) complex 1 (mTORC1) pathway by AMP-activated protein kinase (AMPK) after metformin administration promotes fatty acid metabolism, which is the preferred energy pathway used by regulatory T cells (Tregs) but not naive or T effector cells. One study reported that human Treg cells from patients taking statins exhibited decreased phosphorylation of mTOR and a preclinical investigation noted that simvastatin demethylates the Foxp3 promoter locus in mice. Th, T helper cells.
